MNXR202820: reaction in the MetaNetX namespace

Reaction: 5'-pGpA(2'-5') + H2O = 5'-GpA(2'-5') + phosphate
Mass and charge balanced.

The same reaction in each source database:
- Rhea 78343: 5'-pGpA(2'-5') + H2O = 5'-GpA(2'-5') + phosphate
